decanoyl-CoA + O2 = (2E)-decenoyl-CoA + H2O2
Rhea reaction RHEA:40179

Participants:
- decanoyl-CoA [decanoyl-CoA(4−)]: CHEBI:61430; formula C31H50N7O17P3S, charge -4; SMILES CCCCCCCCCC(=O)SCCNC(=O)CCNC(=O)[C@H](O)C(C)(C)COP(=O)([O-])OP(=O)([O-])OC[C@H]1O[C@@H](n2cnc3c(N)ncnc32)[C@H](O)[C@@H]1OP(=O)([O-])[O-]
- O2 [dioxygen]: CHEBI:15379; formula O2, charge 0; SMILES O=O
- (2E)-decenoyl-CoA [trans-dec-2-enoyl-CoA(4−)]: CHEBI:61406; formula C31H48N7O17P3S, charge -4; SMILES CCCCCCC/C=C/C(=O)SCCNC(=O)CCNC(=O)[C@H](O)C(C)(C)COP(=O)([O-])OP(=O)([O-])OC[C@H]1O[C@@H](n2cnc3c(N)ncnc32)[C@H](O)[C@@H]1OP(=O)([O-])[O-]
- H2O2 [hydrogen peroxide]: CHEBI:16240; formula H2O2, charge 0; SMILES OO
Reaction SMILES (left to right): CCCCCCCCCC(=O)SCCNC(=O)CCNC(=O)[C@H](O)C(C)(C)COP(=O)([O-])OP(=O)([O-])OC[C@H]1O[C@@H](N2C=NC3=C(N)N=CN=C32)[C@H](O)[C@@H]1OP(=O)([O-])[O-].O=O>>CCCCCCC/C=C/C(=O)SCCNC(=O)CCNC(=O)[C@H](O)C(C)(C)COP(=O)([O-])OP(=O)([O-])OC[C@H]1O[C@@H](N2C=NC3=C(N)N=CN=C32)[C@H](O)[C@@H]1OP(=O)([O-])[O-].[H]OO[H]
Status: approved, chemically balanced.
Gene Ontology function: GO:0120523 medium-chain fatty acyl-CoA oxidase activity
Specific form of: a medium-chain 2,3-saturated fatty acyl-CoA + O2 = a medium-chain (2E)-enoyl-CoA + H2O2 (RHEA:78855)

Enzymes curated in Swiss-Prot (15 proteins, 8 organisms):
- Homo sapiens (Human): ACOX3, Peroxisomal acyl-coenzyme A oxidase 3 (O15254; physiological direction left-to-right; experimental; PMID:29287774); ACOX1, Peroxisomal acyl-coenzyme A oxidase 1 (Q15067; physiological direction left-to-right; experimental; PMID:17458872, PMID:17603022); ACOX2, Peroxisomal acyl-coenzyme A oxidase 2 (Q99424; physiological direction left-to-right; experimental; PMID:29287774)
- Rattus norvegicus (Rat): Acox1, Peroxisomal acyl-coenzyme A oxidase 1 (P07872; physiological direction left-to-right; experimental; PMID:7503725); Acox2, Peroxisomal acyl-coenzyme A oxidase 2 (P97562; physiological direction left-to-right; by similarity); Acox3, Peroxisomal acyl-coenzyme A oxidase 3 (Q63448; physiological direction left-to-right; by similarity)
- Bos taurus (Bovine): ACOX1, Peroxisomal acyl-coenzyme A oxidase 1 (Q3SZP5; physiological direction left-to-right; by similarity)
- Cavia porcellus (Guinea pig): ACOX1, Peroxisomal acyl-coenzyme A oxidase 1 (Q9Z1N0; physiological direction left-to-right; by similarity)
- Mus musculus (Mouse): Acox3, Peroxisomal acyl-coenzyme A oxidase 3 (Q9EPL9; physiological direction left-to-right; by similarity); Acox2, Peroxisomal acyl-coenzyme A oxidase 2 (Q9QXD1; physiological direction left-to-right; by similarity); Acox1, Peroxisomal acyl-coenzyme A oxidase 1 (Q9R0H0; physiological direction left-to-right; by similarity)
- Oryctolagus cuniculus (Rabbit): ACOX2, Peroxisomal acyl-coenzyme A oxidase 2 (O02767; physiological direction left-to-right; by similarity)
- Phascolarctos cinereus (Koala): ACOX1, Peroxisomal acyl-coenzyme A oxidase 1 (Q8HYL8; physiological direction left-to-right; by similarity)
- Pongo abelii (Sumatran orangutan) (Pongo pygmaeus abelii): ACOX3, Peroxisomal acyl-coenzyme A oxidase 3 (Q5RAU0; physiological direction left-to-right; by similarity); ACOX1, Peroxisomal acyl-coenzyme A oxidase 1 (Q5RC19; physiological direction left-to-right; by similarity)

Literature: PMID:29287774, PMID:17603022
